stabilin-1
KEGG ortholog K19020
Symbol: STAB1

## Pathways
  Efferocytosis (map04148)

## Functional classification
  KEGG Orthology (KO) > Brite Hierarchies > Protein families: signaling and cellular processes > Glycosaminoglycan binding proteins
  Glycosaminoglycan binding proteins > Hyaluronan > Cell surface receptors

## Genes in model organisms
  Homo sapiens (human): STAB1
  Mus musculus (house mouse): Stab1
  Rattus norvegicus (rat): Stab1
  Danio rerio (zebrafish): stab1

## Cross-references
  GO: 0005540

## References
  Politz O et al. Stabilin-1 and -2 constitute a novel family of fasciclin-like hyaluronan receptor homologues. Biochem J 362:155-64 (2002) doi:10.1042/bj3620155
